PI3K-AKT Pathway Modulation by Thymoquinone Limits Tumor Growth and Glycolytic Metabolism in Colorectal Cancer
PI3K-AKT Pathway Modulation by Thymoquinone Limits Tumor Growth and Glycolytic Metabolism in Colorectal Cancer. Shahid Karim, et al. Int J Mol Sci. 2022 Feb;23(4):2305. PMC8880628, F6

Overall mechanistic representation of thymoquinone in colorectal cancer.

Automatic matches of the figure's words to Homo sapiens gene names (unchecked): PIK3CA, PIK3CB, PIK3CD, PIK3CG, PIK3R3, PIK3R4, PIK3R5, PIK3R6, PIK3R1, PIK3R2, AKT1, AKT2, AKT3, HK1, GCK, HK2, HK3, CDH1, CDH10, CDH11, CDH12, CDH13, CDH15, CDH16, CDH17, CDH18, CDH19, CDH2, CDH20, CDH22, CDH24, CDH3, CDH4, CDH5, CDH6, CDH7, CDH8, CDH9, ITK, SLC22A3
